# Sos1-Abi1-Eps8 complex

Organism: Mus musculus
Source: CORUM
Purification: anti tag coimmunoprecipitation
Reference: PMID 11777939

The authors describe the formation of either a Sos-1-Grb2 (S/G) or a Sos-1-E3b1-Eps8 (S/E/E8) complex, endowed with Ras- and Rac-specific GEF activities, respectively. Sos-1-Grb2 complex is disrupted upon RTKs (receptor tyrosine kinases) activation, whereas the S/E/E8 complex is not.

Subunits (3):
- Eps8 (EGFR pathway substrate 8): Epidermal growth factor receptor kinase substrate 8
- Abi1 (abl interactor 1): Abl interactor 1
- Sos1 (SOS Ras/Rac guanine nucleotide exchange factor 1): Son of sevenless homolog 1

Functions: small GTPase mediated signal transduction; transmembrane receptor protein tyrosine kinase signaling pathway
